SIM1 (SIM bHLH transcription factor 1)
Homo sapiens, CollecTRI2

Regulator class: DNA-binding transcription factor
Content: signed links from curated resources and from text mining of abstracts (ExTRI2); counts in brackets are statements of an increase or a decrease

Activated targets (1):
- CNR1 (cannabinoid receptor 1): ExTRI2; PMID 21920410

Repressed targets (1):
- AHR (aryl hydrocarbon receptor): GEREDB; PMID 9020169

Targets with no sign in the literature, given a positive sign by the database's default rules (1):
- OXT (oxytocin/neurophysin I prepropeptide): GEREDB; PMID 20220015
